SAMP-C-Terminal-thiol (cpd36362) in ModelSEED biochemistry

formula C2H4NORS, charge 0; SMILES *[NH2+]CC(=O)[S-]

Synonyms: a [SAMP]-Gly-NH-CH2-C(O)SH; a thiocarboxylated [SAMP] C-terminal glycine

MetaCyc SAMP-C-Terminal-thiol

Formed in:
- C15812 + Donor-H2 + SAMP-C-Terminal-adenylate <=> AMP + H+ + Acceptor + PROT-CYS + SAMP-C-Terminal-thiol (rxn46477)
Consumed in:
- H2O + ATP + tRNA-uridine34 + SAMP-C-Terminal-thiol <=> PPi + AMP + H+ + N-Alkylglycine + tRNA-2-thiouridine34 (rxn41177, EC 2.8.1.13)
- H2O + Precursor Z + 2 SAMP-C-Terminal-thiol <=> 4 H+ + Molybdopterin + 2 N-Alkylglycine (rxn43123)